Organism: Pseudomonas aeruginosa PAO1
Location: Cytoplasmic Membrane
Specific function: heme binding, oxidoreductase activity, acting on CH-OH group of donors, iron ion binding, electron carrier activity

Protein: probable cytochrome c (PA1600)